Possible Homo sapiens genes, matched automatically to the figure's text: CUL3, KEAP1, GABPA, NFE2L2, APP, AAAS, AAA1

Caption: A proposed model of resveratrol (RES) exerts antiviral effects against ASFV and alleviates oxidative stress induced by ASFV infection through the Nrf2 signaling pathway. Black arrows indicate that oxidative stress caused by increased ROS level activates the Nrf2 signaling pathway. ASFV infection suppresses the Nrf2 signaling pathway, resulting in oxidative stress. RES induces the production of GSH by activating the Nrf2 signaling pathway, which in turn inhibits ASFV replication and reduces the ROS level induced by ASFV infection
Paper: Resveratrol inhibits African swine fever virus replication via the Nrf2-mediated reduced glutathione and antioxidative activities. Di Liu, et al. Emerg Microbes Infect. 2025 Feb 18;14(1). PMC11878180, F8
Pathway figure: Proposed model of resveratrol (RES) exerts antiviral effects against ASFV and alleviates oxidative stress induced by ASFV infection through the Nrf2 signaling pathway
